Caption: Flow chart of the experimental protocol. A total of 28 rats were enrolled in this experiment and underwent randomization. Rats were assigned to 4 groups. The total number of samples was 7 for biochemical, histological, and immunohistochemical examinations and 5 for RT-PCR gene expression analysis.
Paper: D-Carvone Attenuates CCl4-Induced Liver Fibrosis in Rats by Inhibiting Oxidative Stress and TGF-ß 1/SMAD3 Signaling Pathway. Hanan A. Ogaly, et al. Biology (Basel). 2022 May;11(5):739. PMC9138456, F10
Pathway figure: D-Carvone Attenuates CCl4-Induced Liver Fibrosis in Rats by Inhibiting Oxidative Stress and TGF-ß 1/SMAD3 Signaling Pathway
